Regulon: CalR regulon
Organism: Shewanella sp ANA-3
Source: RegPrecise 3
Regulator type: Transcription factor
Regulation mode: repressor
Size: 2 genes in 1 operons
Method: comparative genomics reconstruction; positions are relative to the first gene's start codon
Biological process: Utilization of aromatic compounds
Regulator family: TetR
Regulator locus tag: Shewana3_3252
Regulog: CalR - Shewanellaceae

Regulated operons:
Operon calB-calR
  Site: AACCGACTAATCAGTCGGTT at -78 (score 7.2)
  calB (Shewana3_3251): Probable coniferyl aldehyde dehydrogenase (EC 1.2.1.68)
  calR (Shewana3_3252): Transcriptional regulator, TetR family
